Pathway figure: Model for how insulin signaling within adipocytes regulates the GSC lineage
Paper: Insulin signaling acts in adult adipocytes via GSK-3β and independently of FOXO to control Drosophila female germline stem cell numbers. Alissa R. Armstrong, et al. Dev Biol. 2018 Aug 1;440(1):31-39. PMC5988998, Fig. 6
Text mining of the figure suggests these Drosophila melanogaster genes: Gsc, InR, cyst, foxo, sgg

Caption: Model for how insulin signaling within adipocytes regulates the GSC lineage. Our previous published work showed that insulin signaling within the ovary (grey arrows) controls GSC maintenance (through the niche) and proliferation, follicle growth, and vitellogenesis (reviewed in ). In this study, we show that insulin signaling within adult adipocytes controls multiple steps of oogenesis through distinct effectors: 1) GSC maintenance is modulated by the InR/Akt1/GSK-3β axis (red); 2) early germline cyst survival downstream of Akt1 (blue) and Akt1-independent progression through vitellogenesis (purple) are controlled by as-yet-unidentified downstream effectors of the insulin signaling pathway. As reported previously (), the InR/Akt1/FOXO axis controls adipocyte growth (orange).
